Reaction: nicotinate:cytochrome 6-oxidoreductase (hydroxylating)
KEGG reaction R09473

## Equation
Nicotinate + H2O + 2 Ferricytochrome <=> 6-Hydroxynicotinate + 2 Ferrocytochrome + 2 H+

## Compounds
  H2O (C00001, H2O)
  H+ (C00080, H)
  Nicotinate (C00253, C6H5NO2)
  Ferricytochrome (C00923)
  Ferrocytochrome (C00924)
  6-Hydroxynicotinate (C01020, C6H5NO3)

## Substrate-product pairs
  Nicotinate / 6-Hydroxynicotinate (RC00589)

## Pathways
  Nicotinate and nicotinamide metabolism (map00760)
  Metabolic pathways (map01100)
  Microbial metabolism in diverse environments (map01120)

## Modules
  Nicotinate degradation, nicotinate => fumarate (M00622)

## Enzymes
  nicotinate dehydrogenase (cytochrome) (EC 1.17.2.1)

## Orthologs
  nicotinate dehydrogenase subunit A (nicA, K18029)
  nicotinate dehydrogenase subunit B (nicB, K18030)

## Comment
  probably ferrocytochrome is re-oxidized by cytochrome oxidase (ec 1.9.3.1)

## Cross-references
  RHEA: 27420
